(2E)-Dodecenoyl-CoA (cpd02060) in ModelSEED biochemistry

formula C33H52N7O17P3S, charge -4, mass 944.0; SMILES CCCCCCCCC/C=C/C(=O)SCCNC(=O)CCNC(=O)[C@H](O)C(C)(C)COP(=O)([O-])OP(=O)([O-])OC[C@H]1O[C@@H](n2cnc3c(N)ncnc32)[C@H](O)[C@@H]1OP(=O)([O-])[O-]; InChIKey IRFYVBULXZMEDE-DEEZISNZSA-J

Synonyms: (2E)-dodec-2-enoyl-CoA; (2E)-Dodec-2-enoyl-CoA; 2-trans-dodecenoyl-CoA; 2-trans-Dodecenoyl-CoA; 3'-phosphonatoadenosine 5'-{3-[(3R)-4-({3-[(2-{[(2E)-dodec-2-enoyl]sulfanyl}ethyl)amino]-3-oxopropyl}amino)-3-hydroxy-2,2-dimethyl-4-oxobutyl] diphosphate}; trans-dodec-2-enoyl-CoA; trans-Dodec-2-enoyl-CoA

KEGG C03221; MetaCyc CPD-7222; ChEBI 57330; BiGG dd2coa, trans_dd2coa

Formed in:
- (3Z)-Dodecenoyl-CoA <=> (2E)-Dodecenoyl-CoA (rxn02869, EC 5.3.3.8)
- (S)-3-Hydroxydodecanoyl-CoA <=> H2O + (2E)-Dodecenoyl-CoA (rxn02911, EC 4.2.1.17, 4.2.1.74)
- O2 + Lauroyl-CoA => H2O2 + (2E)-Dodecenoyl-CoA (rxn09478, EC 1.3.3.6)
- (2E)-Dodecenoyl-CoA [inside] <=> (2E)-Dodecenoyl-CoA [outside] (rxn31572)
- Lauroyl-CoA + ETF-Oxidized <=> (2E)-Dodecenoyl-CoA + ETF-Reduced (rxn47231)
- (3R)-3-hydroxydodecanoyl-CoA <=> H2O + (2E)-Dodecenoyl-CoA (rxn51844)
- H+ + Lauroyl-CoA + oxidized [electron-transfer flavoprotein] <=> (2E)-Dodecenoyl-CoA + Reduced electron-transferring flavoprotein (rxn52438)
Consumed in:
- NADPH + H+ + (2E)-Dodecenoyl-CoA => NADP + Lauroyl-CoA (rxn02719, EC 1.3.1.38, 1.3.1.8)
- FADH2 + (2E)-Dodecenoyl-CoA => FAD + Lauroyl-CoA (rxn02720, EC 1.3.3.6, 1.3.99.-)
- NADH + H+ + (2E)-Dodecenoyl-CoA => NAD + Lauroyl-CoA (rxn10013)
- H2O + (2E)-Dodecenoyl-CoA => CoA + H+ + (2E)-dodecenoate (rxn55814)